Regulon: Cobalamin regulon
Organism: Burkholderia xenovorans LB400
Source: RegPrecise 3
Regulator type: RNA regulatory element
Size: 17 genes in 5 operons
Method: comparative genomics reconstruction; positions are relative to the first gene's start codon
Biological process: Cobalamin biosynthesis
Effector: Adenosylcobalamin
Regulator family: RF00174
Regulog: Cobalamin - Burkholderia

Regulated operons:
Operon cobG-cbiC-cbiL-cbiGH
  Element: GGCATAATACAGCCG... at -205 (score 111.1)
  cobG (Bxe_B1245): Cobalamin biosynthesis protein CobG
  cbiC (Bxe_B1244): Cobalt-precorrin-8x methylmutase (EC 5.4.1.2)
  cbiL (Bxe_B1243): Cobalt-precorrin-2 C20-methyltransferase (EC 2.1.1.130)
  cbiGH (Bxe_B1242): Cobalamin biosynthesis protein CbiG / Cobalt-precorrin-3b C17-methyltransferase
Operon bglu_2g19320-cbtA
  Element: GAAGCCGGTGAAAGC... at -134 (score 32.9)
  bglu_2g19320 (Bxe_B2601): hypothetical protein
  cbtA (Bxe_B2600): Predicted cobalt transporter CbtA
Operon cobW-cobN-chlI-chlD
  Element: ACACTCGCACGCACT... at -462 (score 51.8)
  cobW (Bxe_B1647): CobW GTPase involved in cobalt insertion for B12 biosynthesis
  cobN (Bxe_B1646): CobN component of cobalt chelatase involved in B12 biosynthesis
  chlI (Bxe_B1645): ChlI component of cobalt chelatase involved in B12 biosynthesis
  chlD (Bxe_B1644): ChlD component of cobalt chelatase involved in B12 biosynthesis
Operon btuB-btuC-btuD-cobT-cobS-cobC
  Element: TACACTGGCCGCACT... at -346 (score 58.5)
  btuB (Bxe_A3502): Outer membrane vitamin B12 receptor BtuB
  btuC (Bxe_A3501): ABC-type cobalamin transport system, permease component
  btuD (Bxe_A3500): ABC-type cobalamin transport system, ATPase components
  cobT (Bxe_A3499): Nicotinate-nucleotide--dimethylbenzimidazole phosphoribosyltransferase (EC 2.4.2.21)
  cobS (Bxe_A3498): Cobalamin-5-phosphate synthase CobS
  cobC (Bxe_A3497): Alpha-ribazole-5'-phosphate phosphatase (EC 3.1.3.73)
Operon cysG
  Element: CTATCGTAGGCGCGC... at -465 (score 48.1)
  cysG (Bxe_B1649): Uroporphyrinogen-III methyltransferase (EC 2.1.1.107)
